Curated chemical-gene interactions, Comparative Toxicogenomics Database
Organism: Rattus norvegicus

The compound results in increased expression of mRNA:
- Casp3, Casp8, Casp9, Fas (PMID 31733319)

The compound results in increased expression of protein:
- Casp3, Casp8, Casp9, Fas (PMID 31733319)

The compound results in decreased expression of mRNA:
- Dnmt3a, Dnmt3b (PMID 31733319)

The compound results in decreased methylation of gene:
- Casp8 (PMID 31733319)

The compound results in decreased methylation of promoter:
- Casp8 (PMID 31733319)

Interactions in context:
- Decitabine promotes the reaction [the compound results in increased expression of CASP3 mRNA] (PMID 31733319)
- the compound promotes the reaction [Decitabine results in increased expression of CASP3 mRNA] (PMID 31733319)

Effects on cell and tissue processes:
- the compound affects DNA methylation on cytosine within a CG sequence, in Ovarian Follicle, Granulosa Cells (PMID 31733319)
- [the compound affects DNA methylation on cytosine within a CG sequence] which results in decreased methylation of CASP3 gene, in Ovarian Follicle, Granulosa Cells (PMID 31733319)
- [the compound affects DNA methylation on cytosine within a CG sequence] which results in decreased methylation of CASP3 promoter, in Ovarian Follicle, Granulosa Cells (PMID 31733319)
- the compound results in increased granulosa cell apoptotic process, in Ovarian Follicle, Granulosa Cells (PMID 31733319)
- the compound results in increased ovarian follicle atresia, in Ovarian Follicle (PMID 31733319)
- the compound affects ovarian follicle development, in Ovarian Follicle, Corpus Luteum (PMID 31733319)
- the compound results in decreased ovulation, in Ovary (PMID 31733319)

Compound: gibberellic acid (MeSH C007842)
